# The Pore-forming Amphidinol (Amphidinol) Family (TC 1.D.65)

Transporter Classification Database family. Class 1: Channels/Pores; subclass 1.D: Non-Ribosomally Synthesized Channels.

Amphidinols (AMs) are a group of dinoflagellate metabolites with potent antifungal activity. As for polyene macrolide antibiotics, AMs directly interact with lipid bilayers, leading to formation of pores and lesions in biomembranes. However, AMs induce hemolysis at lower concentrations than necessary to permeabilize artificial liposomes. Glycophorin A (GpA) interacts with AMs such as AM2, AM3 and AM6 in liposomes. They have affinity for the transmembrane domain of GpA, and their membrane-permeabilizing activity is potentiated by GpA. The dissociation constant is about 10 μM, larger than efficacious concentrations for hemolysis (Morsy et al. 2008).